ModelSEED biochemistry: EC 1.4.9

7 reactions.

H2O + Methanamine + A <=> NH3 + Formaldehyde + AH2
  methylamine:amicyanin oxidoreductase (deaminating), rxn13964; EC 1.4.9.1; KEGG R00606; also called methylamine:acceptor oxidoreductase (deaminating); not balanced as written (MI:H:-2/N:-1/R:-1)
H2O + Methanamine + Oxidized-Amicyanins <=> NH3 + Formaldehyde + 2 H+ + Reduced-Amicyanins
  amine dehydrogenase, rxn23809; EC 1.4.9.1; MetaCyc RXN-2841; also called amine: (acceptor) oxidoreductase (deaminating); methylamine dehydrogenase (amicyanin); methylamine:amicyanin oxidoreductase (deaminating); primary-amine dehydrogenase; not balanced as written (CI:1)
H2O + Methanamine + Oxidized-Amicyanins <=> NH3 + Formaldehyde + 2 H+ + Reduced-Amicyanins
  amine dehydrogenase, rxn23810; EC 1.4.9.1; MetaCyc RXN-2841; also called amine: (acceptor) oxidoreductase (deaminating); methylamine dehydrogenase (amicyanin); methylamine:amicyanin oxidoreductase (deaminating); primary-amine dehydrogenase; not balanced as written (CI:1); obsolete duplicate of rxn23809
H2O + Methanamine + 2 Oxidized-Amicyanins <=> NH3 + Formaldehyde + 2 H+ + 2 Reduced-Amicyanins
  unnamed reaction, rxn45002; EC 1.4.9.1; MetaCyc RXN-2841
H2O + Phenethylamine + A <=> NH3 + alpha-Tolualdehyde + AH2
  Phenethylamine:(acceptor) oxidoreductase (deaminating), rxn06189; EC 1.4.9.2, 1.4.99.4; KEGG R02612; not balanced as written (MI:H:-2/N:-1/R:-1)
H2O + Aralkylamines + 2 Oxidized-Azurins <=> NH3 + 2 H+ + Aryl-Aldehyde + 2 Reduced-Azurins
  arylamine dehydrogenase, rxn19177; EC 1.4.9.2; MetaCyc ARALKYLAMINE-DEHYDROGENASE-RXN; also called aralkylamine dehydrogenase (azurin); aralkylamine:(acceptor) oxidoreductase (deaminating); aralkylamine:azurin oxidoreductase (deaminating); aromatic amine dehydrogenase; not balanced as written (CI:2)
H2O + Aralkylamines + 2 Oxidized-Azurins <=> NH3 + 2 H+ + Aryl-Aldehyde + 2 Reduced-Azurins
  arylamine dehydrogenase, rxn19178; EC 1.4.9.2; MetaCyc ARALKYLAMINE-DEHYDROGENASE-RXN; also called aralkylamine dehydrogenase (azurin); aralkylamine:(acceptor) oxidoreductase (deaminating); aralkylamine:azurin oxidoreductase (deaminating); aromatic amine dehydrogenase; not balanced as written (CI:2); obsolete duplicate of rxn19177